MNXR157148: Exchange of L-Threonate

Reaction: L-threonate (MNXM1364438) [side 1] = L-threonate (MNXM1364438) [side 2]
Mass and charge balanced. Transport between compartments.
Compounds:
- L-threonate (MNXM1364438; chebi:57561), C4H7O5, charge -1, SMILES O=C([O-])[C@H](O)[C@@H](O)CO

The same reaction in each source database:
- BiGG EX_thrnt_e (Exchange of L-Threonate): L-Threonate [model boundary] = L-Threonate [extracellular]
